Schematic representation of the strategy used for low acetate producers
Selection of a Bifidobacterium animalis subsp. lactis Strain with a Decreased Ability To Produce Acetic Acid. Abelardo Margolles, et al. Appl Environ Microbiol. 2012 May;78(9):3338-3342. PMC3346482, F1

Schematic representation of the strategy used for low acetate producers. (A) Metabolic pathway of acetic acid production in B. animalis subsp. lactis DSM10140. Pathways obtained from KEGG. (B) Uptake of fluoroacetate through the central metabolism of bifidobacteria irreversibly inhibits aconitate hydratase, blocking anabolic pathways and leading to bacterial death.
